Relations of Homo sapiens ANAPC4 in Comparative Toxicogenomics Database, through Pathway Commons

ANAPC4 is affected by (-)-epigallocatechin 3-gallate [PMID 22079256]; 2,2',4,4'-Tetrabromodiphenyl ether [PMID 31675489]; 2,4,6-tribromophenol [PMID 31675489]; 2,4-dibromophenyl 2,4,6-tribromophenyl ether [PMID 31675489]; 2-methylcholine [PMID 21179406]; 3,3',5,5'-tetrabromobisphenol A [PMID 31675489]; Copper [PMID 30911355]; FR900359 [PMID 37730182]; N(alpha)-methyl-L-tryptophan [PMID 31054353]; aflatoxin M1 [PMID 30928695]; aristolochic acid A [PMID 33212167]; arsenite(3-) [PMID 23974009]; benzo[a]pyrene [PMID 27901495]; bisphenol A [PMID 31675489]; cadmium atom [PMID 35301059]; caffeine [PMID 35688186]; chelator [PMID 30911355]; dicrotophos [PMID 28302478]; methylmercury chloride [PMID 23458150, 28001369]; potassium chromate [PMID 22079256]; quercetin [PMID 21632981]; valproic acid [PMID 29154799].